A KEGG ortholog group

Pathways:
  Cytokine-cytokine receptor interaction (map04060)
  Viral protein interaction with cytokine and cytokine receptor (map04061)
  JAK-STAT signaling pathway (map04630)

Functional classification:
  KEGG Orthology (KO) > Brite Hierarchies > Protein families: signaling and cellular processes > Cytokines and neuropeptides
  Cytokines and neuropeptides > Cytokines > Interleukins

The ortholog described above: interleukin 19
KEGG ortholog K05444
Symbol: IL19

Genes in model organisms:
  Homo sapiens (human): IL24, IL19, IL20
  Mus musculus (house mouse): Il19
  Rattus norvegicus (rat): Il19

Cross-references:
  GO: 0045516

References:
  Gallagher G et al. Cloning, expression and initial characterization of interleukin-19 (IL-19), a novel homologue of human interleukin-10 (IL-10). Genes Immun 1:442-50 (2000) PMID:11196675
